(2E,16Z,19Z,22Z,25Z,28Z,31Z)-tetratriacontaheptaenoyl-CoA (cpd40757) in ModelSEED biochemistry

formula C55H84N7O17P3S, charge -4; SMILES CC/C=C\C/C=C\C/C=C\C/C=C\C/C=C\C/C=C\CCCCCCCCCCCC/C=C/C(=O)SCCNC(=O)CCNC(=O)[C@H](O)C(C)(C)COP(=O)([O-])OP(=O)([O-])OC[C@H]1O[C@@H](n2cnc3c(N)ncnc32)[C@H](O)[C@@H]1OP(=O)([O-])[O-]; InChIKey ARTZEKYRPKEAEJ-QEGLSQQWSA-J

Synonyms: (2E,16Z,19Z,22Z,25Z,28Z,31Z)-tetratriacontaheptaenoyl-coenzyme A(4-); 2trans,16cis,19cis,22cis,25cis,28cis,31cis-tetratriacontaheptaenoyl-CoA(4-); 3'-phosphonatoadenosine 5'-{3-[(3R)-3-hydroxy-4-({3-[(2-{[(2E,16Z,19Z,22Z,25Z,28Z,31Z)-tetratriaconta-2,16,19,22,25,28,31-heptaenoyl]sulfanyl}ethyl)amino]-3-oxopropyl}amino)-2,2-dimethyl-4-oxobutyl] diphosphate}

ChEBI 76506

Formed in:
- (3R)-hydroxy-(16Z,19Z,22Z,25Z,28Z,31Z)-tetratriacontahexaenoyl-CoA <=> H2O + (2E,16Z,19Z,22Z,25Z,28Z,31Z)-tetratriacontaheptaenoyl-CoA (rxn51027)
Consumed in:
- NADPH + H+ + (2E,16Z,19Z,22Z,25Z,28Z,31Z)-tetratriacontaheptaenoyl-CoA => NADP + (16Z,19Z,22Z,25Z,28Z,31Z)-tetratriacontahexaenoyl-CoA (rxn51028)